eleutheroside E
Homo sapiens, Comparative Toxicogenomics Database, MeSH C421885

Interactions in context:
- eleutheroside E inhibits the reaction [Bleomycin results in increased secretion of IL6 protein] (PMID 28299617)
